Pathway figure: CD44 deficiency inhibits unloading-induced cortical bone loss through downregulation of osteoclast activity
Paper: CD44 deficiency inhibits unloading-induced cortical bone loss through downregulation of osteoclast activity. Yuheng Li, et al. Sci Rep. 2015;5:16124. PMC4632082, F6
Possible Homo sapiens genes, matched automatically to the figure's text: TRAF6, SRC, CD44, NFATC1
Possible Mus musculus genes, matched automatically to the figure's text: Traf6, Src, Cd44, Nfatc1

Caption: After RANKL stimulation, the CD44 expression in osteoclast cells was upregulated. CD44 could increase the interaction between RANK and TRAF6, then it would activate its downstream signaling molecules, lead the phosphorylation of Src or Akt, which phosphorylates IκB-α and promotes the expression of NFATc1. NFATc1 induces the expression of genes related to the function and activity of osteoclast.
